MAK: pathway-derived functional interactions
Reactome functional interaction network. Organism: Homo sapiens.

MAK is functionally linked, without direction, to [same reaction] AR.